Organism: Homo sapiens
Source: miRTarBase
Content: experimentally tested microRNA to target interactions; genes are those of the organism named

Tested and not found to be a functional target (1):
- ACVR1C (activin A receptor type 1C): Luciferase reporter assay, Reporter assay; PMID 21224400

Weak evidence from HITS-CLIP, PMID 19536157 (24):
RPS9, ENAH, SUSD5, KPNA5, CALN1, EED, SEC24A, B3GALNT1, RBM41, CLIC5, TMSB4X, CPAP, MAK16, PNKD, NKPD1, POU5F1, MYO9B, RNF145, PGM2L1, ZNF260, PGAP4, SYTL4, PDIK1L, PIGO

Weak evidence from HITS-CLIP, PMID 21572407 (2):
APOL4, DYNC2LI1

Weak evidence from HITS-CLIP, PMID 23313552 (3):
ZNF195, EDEM3, ZNF682

Weak evidence from HITS-CLIP, PMID 23824327 (40):
- AASDHPPT (aminoadipate-semialdehyde dehydrogenase-phosphopantetheinyl transferase)
- AGO2 (argonaute RISC catalytic component 2)
- ANTXR1 (ANTXR cell adhesion molecule 1)
- ATXN7L3 (ataxin 7 like 3)
- C14orf180 (chromosome 14 open reading frame 180)
- CASP1 (caspase 1)
- CELF1 (CUGBP Elav-like family member 1)
- CENPL (centromere protein L)
- CYB561A3 (cytochrome b561 family member A3)
- DGKD (diacylglycerol kinase delta)
- DOCK4 (dedicator of cytokinesis 4)
- EEF1AKMT2 (EEF1A lysine methyltransferase 2)
- FHL2 (four and a half LIM domains 2)
- FOXR2 (forkhead box R2)
- GAPVD1 (GTPase activating protein and VPS9 domains 1)
- HIBADH (3-hydroxyisobutyrate dehydrogenase)
- HRK (harakiri, BCL2 interacting protein)
- IL2RA (interleukin 2 receptor subunit alpha)
- KCTD12 (potassium channel tetramerization domain containing 12)
- KIF1C (kinesin family member 1C)
- LRIG2 (leucine rich repeats and immunoglobulin like domains 2)
- LTF (lactotransferrin)
- MARCHF2 (membrane associated ring-CH-type finger 2)
- MKKS (MKKS centrosomal shuttling protein)
- PIP4P2 (phosphatidylinositol-4,5-bisphosphate 4-phosphatase 2)
- POLR3K (RNA polymerase III subunit K)
- RXRB (retinoid X receptor beta)
- SCN8A (sodium voltage-gated channel alpha subunit 8)
- SELENON (selenoprotein N)
- SLAMF1 (signaling lymphocytic activation molecule family member 1)
- STARD3NL (STARD3 N-terminal like)
- STOML1 (stomatin like 1)
- TMEM105 (TMEM105 long non-coding RNA)
- TMOD2 (tropomodulin 2)
- ZC3H13 (zinc finger CCCH-type containing 13)
- ZNF326 (zinc finger protein 326)
- ZNF518B (zinc finger protein 518B)
- ZNF550 (zinc finger protein 550)
- ZNF551 (zinc finger protein 551)
- ZNF785 (zinc finger protein 785)

Weak evidence from HITS-CLIP, PMID 24374217 (36):
- INTS3 (integrator complex subunit 3)
- ACTB (actin beta)
- XIAP (X-linked inhibitor of apoptosis)
- VAT1 (vesicle amine transport 1)
- OSBPL8 (oxysterol binding protein like 8)
- TMOD1 (tropomodulin 1)
- SURF4 (surfeit 4)
- EEF1A2 (eukaryotic translation elongation factor 1 alpha 2)
- PPL (periplakin)
- IARS1 (isoleucyl-tRNA synthetase 1)
- IPO13 (importin 13)
- CDH22 (cadherin 22)
- GIGYF1 (GRB10 interacting GYF protein 1)
- CALR (calreticulin)
- CPEB4 (cytoplasmic polyadenylation element binding protein 4)
- RMND5A (required for meiotic nuclear division 5 homolog A)
- DOT1L (DOT1 like histone lysine methyltransferase)
- INS (insulin)
- PLEKHA6 (pleckstrin homology domain containing A6)
- CMTR1 (cap methyltransferase 1)
- GOLGA2 (golgin A2)
- CDH2 (cadherin 2)
- COL1A1 (collagen type I alpha 1 chain)
- TUBA1A (tubulin alpha 1a)
- GUCY1A1 (guanylate cyclase 1 soluble subunit alpha 1)
- PKD1 (polycystin 1, transient receptor potential channel interacting)
- PLCB4 (phospholipase C beta 4)
- DNAJA4 (DnaJ heat shock protein family (Hsp40) member A4)
- MYH14 (myosin heavy chain 14)
- MAPK8IP1 (mitogen-activated protein kinase 8 interacting protein 1)
- PEG3 (paternally expressed 3)
- IGF2R (insulin like growth factor 2 receptor)
- CSDE1 (cold shock domain containing E1)
- SETD1B (SET domain containing 1B, histone lysine methyltransferase)
- SON (SON DNA and RNA binding protein)
- SLC3A2 (solute carrier family 3 member 2)

Weak evidence from HITS-CLIP, PMID 27418678 (1):
- PRKX (protein kinase cAMP-dependent X-linked catalytic subunit)

Weak evidence from PAR-CLIP, PMID 20371350 (4):
ZNF99 DLC1 LY6K MRPS14

Weak evidence from PAR-CLIP, PMID 21572407 (4):
EIF5A2, NR1D2, RAP1A, ZNF117

Weak evidence from PAR-CLIP, PMID 22012620 (9):
HOXA13 KCNJ12 KLF2 MTAP P2RY2 SRARP SRD5A1 STAMBPL1 YOD1

Weak evidence from PAR-CLIP, PMID 22100165 (1):
TNFAIP3

Weak evidence from PAR-CLIP, PMID 22291592 (1):
- RALY (RALY heterogeneous nuclear ribonucleoprotein)

Weak evidence from PAR-CLIP, PMID 23446348 (7):
TMBIM6, ZNF257, ZNF701, ZNF208, DSTN, OBI1, ZNF138

Weak evidence from PAR-CLIP, PMID 23592263 (6):
- HNRNPA1 (heterogeneous nuclear ribonucleoprotein A1)
- TSR1 (TSR1 ribosome maturation factor)
- BCL3 (BCL3 transcription coactivator)
- GRSF1 (G-rich RNA sequence binding factor 1)
- BAK1 (BCL2 antagonist/killer 1)
- MZT1 (mitotic spindle organizing protein 1)

Weak evidence from PAR-CLIP, PMID 26701625 (2):
- FIBCD1 (fibrinogen C domain containing 1)
- WASF2 (WASP family member 2)

Weak evidence from PAR-CLIP, PMID 27292025 (2):
- EIF5AL1 (eukaryotic translation initiation factor 5A like 1)
- PHB2 (prohibitin 2)

microRNA: hsa-miR-412-3p
